M2 receptor
Class: G protein-coupled receptor
Family: Acetylcholine receptors (muscarinic)
Genes: human CHRM2; mouse Chrm2; rat Chrm2

Ligands:
1. Endogenous: acetylcholine (agonist, full agonist; pKi 6.4; rat; PMID 9454790)
2. Endogenous: acetylcholine (agonist, full agonist; pKi 4.3-6.5; human; PMID 12235229, 9224827, 23798605)
3. Approved drug: bethanechol (agonist, full agonist; pKi 4.0; human; PMID 7620715, 9224827)
4. Approved drug: carbachol (agonist, full agonist; pKi 5.7; rat; PMID 9454790)
5. Approved drug: carbachol (agonist, full agonist; pKi 4.2-5.7; human; PMID 12235229, 9224827)
6. Approved drug: cevimeline (agonist; pKi 6.1; human; PMID 9399977)
7. Approved drug: methacholine (agonist; pKi 7.2; rat; PMID 7620715, 9622546)
8. Approved drug: pilocarpine (agonist, partial agonist; pKi 4.9; human; PMID 7620715, 9224827)
9. Approved drug: xanomeline (agonist, full agonist; pKi 6.9-7.4; human; PMID 9884068, 10323594, 36782010)
10. Approved drug: gallamine (allosteric modulator, negative; pKd 5.9-6.3; human; PMID 7651370, 990587)
11. Approved drug: gallamine (allosteric modulator, negative; pKi 5.8-7.6; human; PMID 7651370, 9454790, 12815174, 990587, 30213802)
12. Approved drug: gallamine (allosteric modulator, negative; pKi 5.6; rat; PMID 9454790)
13. Approved drug: tacrine (allosteric modulator, negative; pIC50 5.7; mouse; PMID 1552502)
14. Approved drug: aclidinium (antagonist, non-selective; pIC50 10.1; human; PMID 19653626, 21036042)
15. Approved drug: amitriptyline (antagonist; pKi 7.9; human; PMID 8100134)
16. Approved drug: atropine (antagonist; pKi 7.8-9.2; human; PMID 3443095, 12049493, 11303071, 27085897)
17. Approved drug: atropine (antagonist; pKi 9.0-9.1; rat; PMID 1325587, 9454790)
18. Approved drug: benzatropine (antagonist; pKi 8.6; rat; PMID 7562926)
19. Approved drug: biperiden (antagonist, non-selective; pKd 8.2; human; PMID 1346637)
20. Approved drug: darifenacin (antagonist, inverse agonist; pKi 7.2-7.3; human; PMID 11303071, 20590605, 9671109)
21. Approved drug: dexetimide (antagonist; pKi 8.9; human; PMID 9454790)
22. Approved drug: dexetimide (antagonist; pKi 8.8; rat; PMID 9454790)
23. Approved drug: dicyclomine (antagonist; pKi 6.6; human; PMID 2704370)
24. Approved drug: dosulepin (antagonist; pKi 7.0; human; PMID 8100134)
25. Approved drug: ethopropazine (antagonist; pKi 8.1; rat; PMID 2904117)
26. Approved drug: glycopyrrolate (antagonist; pIC50 8.7-9.5; human; PMID 21036043, 22854200)
27. Approved drug: imipramine (antagonist; pKi 6.9; human; PMID 9454790)
28. Approved drug: ipratropium (antagonist; pKi 9.3-9.8; human; PMID 11303071, 19653626)
29. Approved drug: mepenzolic acid (antagonist; pKi 9.2; human; PMID 24844758)
30. Approved drug: oxybutynin (antagonist, non-selective; pKi 7.9-8.1; human; PMID 22243489, 20590605)
31. Approved drug: oxybutynin (antagonist, inverse agonist; pKi 7.9; human; PMID 22243489)
32. Approved drug: pirenzepine (antagonist; pKi 5.3-7.4; rat; PMID 2846274, 1325587, 9454790)
33. Approved drug: pirenzepine (antagonist; pKi 6.0-6.7; human; PMID 12049493, 2704370, 7925952, 9454790, 16188951, 1994002, 9113359, 2043926)
34. Approved drug: propantheline (antagonist; pKi 9.5; human; PMID 12049493)
35. Approved drug: revefenacin (antagonist; pKi 9.5; human; PMID 29736245)
36. Approved drug: scopolamine (antagonist; pKi 8.7; human; PMID 12049493, 1346637)
37. Approved drug: solifenacin (antagonist; pIC50 6.2; human; PMID 21524581)
38. Approved drug: solifenacin (antagonist, non-selective; pKi 6.9-7.1; human; PMID 12122494, 20590605)
39. Approved drug: tiotropium (antagonist, non-selective; pKi 9.9-10.7; human; PMID 19653626, 8441333, 22854200, 21036042)
40. Approved drug: tolterodine (antagonist, inverse agonist, non-selective; pKi 8.4-8.5; human; PMID 20590605, 9671109)
41. Approved drug: tropicamide (antagonist, non-selective; pKi 7.2; human; PMID 27085897)
42. Approved drug: umeclidinium (antagonist, non-selective; pKi 9.8; human; PMID 19317446, 23435542)
43. (+)-aceclidine (agonist, full agonist; pEC50 6.2-6.4; human; PMID 8968358, 17392404)
44. (-)-aceclidine (agonist, partial agonist; pEC50 5.6-5.7; human; PMID 8968358, 17392404)
45. McN-A-343 (agonist, partial agonist; pKi 4.7-6.0; rat; PMID 7680092)
46. NNC 11-1314 (agonist, full agonist; pKi 7.2; human; PMID 11504829)
47. NNC 11-1585 (agonist, full agonist; pKi 10.1; human; PMID 11504829)
48. NNC 11-1607 (agonist, full agonist; pKi 8.2; human; PMID 11504829)
49. [18F]FP-TZTP (agonist, full agonist; mouse; PMID 12668051)
50. [3H]acetylcholine (agonist, non-selective; pKd 8.8; human; PMID 14722259)
51. [3H]iperoxo (agonist; pKd 10.1; human; PMID 24863257)
52. [3H]oxotremorine-M (agonist, full agonist; pKd 8.7; human; PMID 6478115)
53. arecaidine propargyl ester (agonist, full agonist; pKi 5.7; human; PMID 9224827)
54. arecoline (agonist, full agonist; pKi 5.2; human; PMID 7620715, 9224827, 32717485)
55. furtrethonium (agonist, full agonist; pKi 4.5; human; PMID 9224827)
56. iperoxo (agonist, full agonist; pEC50 9.8; human; PMID 23062057, 24863257)
57. methylfurmethide (agonist, full agonist; pKi 4.9; human; PMID 9224827)
58. oxotremorine (agonist, full agonist; pKi 5.0-6.6; human; PMID 7620715, 9224827)
59. oxotremorine (agonist, full agonist; pKi 6.5; rat; PMID 9454790)
60. oxotremorine-M (agonist, full agonist; pKi 4.9; human; PMID 9224827)
61. pentylthio-TZTP (agonist, full agonist; pKi 7.9; human; PMID 9224827)
62. N-benzyl brucine (allosteric modulator, negative; pKd 4.8; human; PMID 9495826)
63. N-benzyl brucine (allosteric modulator, positive; pKd 4.8; human; PMID 9495826)
64. BAY2413555 (allosteric modulator, positive; pEC50 8.7; human; PMID 39463278)
65. BAY2413555 (allosteric modulator, positive; pKd 7.8; human; PMID 39463278)
66. C7/3-phth (allosteric modulator, negative; pKd 7.1; human; PMID 9890565, 17591774)
67. Duo3 (allosteric modulator, positive; pEC50 7.1; human; PMID 16157694)
68. Gö 7874 (allosteric modulator, negative; pKd 5.0; human; PMID 10860942)
69. KT 5823 (allosteric modulator, positive; pKd 5.7; human; PMID 10860942)
70. LY2033298 (allosteric modulator, positive; pKd 4.4; human; PMID 21989256)
71. LY2119620 (allosteric modulator, positive; pKd 5.5-5.7; human; PMID 24256733, 24807965)
72. N-chloromethyl-brucine (allosteric modulator, negative; pKd 4.6; human; PMID 9495826)
73. N-chloromethyl-brucine (allosteric modulator, positive; pKd 4.6; human; PMID 9495826)
74. W-84 (allosteric modulator, negative; pKd 6.0-7.5; human; PMID 12815174, 15163212)
75. W-84 (allosteric modulator, positive; pKi 7.6; human; PMID 12815174)
76. WDuo3 (allosteric modulator, positive; pKi 6.9; human; PMID 12815174)
77. WIN 51,708 (allosteric modulator, negative; pKd 5.9; human; PMID 12435818)
78. WIN 62,577 (allosteric modulator, negative; pKd 5.3; human; PMID 12435818)
79. [3H]dimethyl-W84 (allosteric modulator, positive; pKd 8.5; human; PMID 12815174)
80. alcuronium (allosteric modulator, negative; pKd 6.1-6.9; human; PMID 9224827, 12815174, 17591774)
81. brucine (allosteric modulator, negative; pKd 4.3; human; PMID 9495826)
82. brucine (allosteric modulator, positive; pKd 4.3-4.6; human; PMID 9224827, 9495826)
83. brucine N-oxide (allosteric modulator, negative; pKd 3.5; human; PMID 9495826)
84. brucine N-oxide (allosteric modulator, positive; pKd 3.5; human; PMID 9495826)
85. dimethyl-W84 (allosteric modulator, positive; pKi 8.5; human; PMID 12815174)
86. staurosporine (allosteric modulator, positive; pKd 5.1; human; PMID 10860942)
87. strychnine (allosteric modulator, positive; pKd 4.9-5.0; human; PMID 7651370, 9224827, 12815174)
88. thiochrome (allosteric modulator, neutral; pKd 3.9; human; PMID 14722259)
89. vinburnine (allosteric modulator, neutral; pKd 4.2; human; PMID 9224827)
90. vincamine (allosteric modulator, neutral; pKd 5.1; human; PMID 9224827)
91. (S)-dimetindene (antagonist; pKi 7.5; human; PMID 12593665)
92. 4-DAMP (antagonist; pKi 8.2; rat; PMID 1325587, 9454790)
93. 4-DAMP (antagonist, non-selective; pKi 8.4; human; PMID 1994002)
94. p-F-HHSiD (antagonist; pKi 6.1-6.6; human; PMID 12049493, 8759038)
95. AE9C90CB (antagonist, non-selective; pKi 8.6; human; PMID 20590605)
96. AFDX384 (antagonist, selective; pKi 8.1-8.2; human; PMID 1994002, 27085897)
97. AQ-RA 741 (antagonist, non-selective; pKi 8.4; human; PMID 1994002, 9671109)
98. Alexa-488-telenzepine (antagonist; pKi 8.8; human; PMID 23357106)
99. Cy3B-telenzepine (antagonist; pKi 10.4; human; PMID 23357106)
100. ML381 (antagonist, non-selective; pKi 4.5; human; PMID 24692176)
101. SCH 57790 (antagonist; pKi 8.6; human; PMID 10069520)
102. THRX160209 (antagonist; pKi 9.5; human; PMID 17478612)
103. UH-AH 37 (antagonist, non-selective; pKi 7.3-7.4; human; PMID 2043926, 9671109)
104. VU0255035 (antagonist, non-selective; pKi 6.2; human; PMID 19407080)
105. [3H]4NMPB (antagonist; pKd 9.4; rat; PMID 2846274)
106. [3H]AF DX-384 (antagonist, selective; pKd 9.0; human; PMID 1941609, 29515448, 32079174)
107. [3H]N-methyl scopolamine (antagonist; pKd 9.5; rat; PMID 2846274)
108. [3H]N-methyl scopolamine (antagonist; pKd 9.3-9.9; human; PMID 7687290, 7651370, 16675658, 11303071, 16369696, 9846649, 7562472)
109. [3H]QNB (antagonist; pKd 10.1-10.6; human; PMID 3443095, 7562472)
110. [3H]clidinium (antagonist; pKd 9.6; human; PMID 9454790)
111. [3H]clidinium (antagonist; pKd 9.5; rat; PMID 9454790)
112. [3H]tiotropium (antagonist; pKd 10.3; human; PMID 23435542)
113. guanylpirenzepine (antagonist; pKi 5.3; rat; PMID 8813552)
114. hexahydrodifenidol (antagonist; pKi 6.7; human; PMID 2704370)
115. hexahydrosiladifenidol (antagonist; pKi 6.7-6.8; rat; PMID 1325587, 9454790)
116. hexahydrosiladifenidol (antagonist; pKi 6.6-6.8; human; PMID 8759038, 2704370, 9454790)
117. hexocyclium (antagonist; pKi 7.6; human; PMID 2704370)
118. himbacine (antagonist; pKi 7.9-8.4; human; PMID 7925952, 1331410, 9454790, 1994002)
119. himbacine (antagonist; pKi 7.9; rat; PMID 9454790)
120. levetimide (antagonist; pKi 4.8; rat; PMID 9454790)
121. levetimide (antagonist; pKi 5.0; human; PMID 9454790)
122. lithocholylcholine (antagonist; pKi 5.4; human; PMID 12235229)
123. methoctramine (antagonist; pKi 7.3; rat; PMID 9454790)
124. methoctramine (antagonist; pKi 7.3-8.4; human; PMID 8759038, 2704370, 9454790, 16188951, 1994002, 9113359)
125. muscarinic toxin 3 (antagonist; pKi 6.0; human; PMID 7925952)
126. muscarinic toxin 3 (antagonist; pA2 6.3; human; PMID 9862767)
127. muscarinic toxin 7 (antagonist, non-selective; pKi 5.0; human; PMID 10799315)
128. otenzepad (antagonist; pKi 6.7-7.2; human; PMID 2704370, 9454790)
129. otenzepad (antagonist; pKi 4.6-7.3; rat; PMID 2846274, 1325587, 9454790)
130. silahexocyclium (antagonist; pKi 7.5; human; PMID 2704370)
131. tripitramine (antagonist, selective; pKi 9.6; human; PMID 7805774)